opaC, Monooxygenase (MITE MITE0000372; uniprot A0A0C1BV72, genpept KIA75456.1)

Organism: Aspergillus ustus
Entry pending

Reaction 1: monooxygenation. opaC is a FAD-containing monooxygenase and could be a good candidate for a consecutive hydroxylation at C12 of the oxepin ring
  CCC(C)C1NC(=O)C(Cc2ccccc2)n2c1nc1c(c2=O)C=CC=CO1 => CCC(C)C1=C2N=C3OC=CC=CC3(O)C(=O)N2C(Cc2ccccc2)C(=O)N1 (The regio-and stereo specific hydroxylation of Protuboxepin A by opaC is accompanied by a doublebond migration, leading to the conversion of a 1H-oxepin to a 3H-oxepin system in 15-epi-oxepinamide E)
  reaction SMARTS: [#6:1]-[#6:2]-[#6:3](-[#6:5]1-[#6:18]2:[#7:19]:[#6:20]3-[#8:28]-[#6:27]=[#6:26]-[#6:25]=[#6:24]-[#6:21]:3:[#6:22](=[#8:23]):[#7:17]:2-[#6:9](-[#6:10]-[#6:11]2:[#6:16]:[#6:15]:[#6:14]:[#6:13]:[#6:12]:2)-[#6:7](=[#8:8])-[#7:6]-1)-[#6:4]>>[#6:1]-[#6:2]-[#6:3](-[#6:5]1=[#6:18]2-[#7:19]=[#6:20]3-[#8:28]-[#6:27]=[#6:26]-[#6:25]=[#6:24]-[#6:21]-3(-[#8])-[#6:22](=[#8:23])-[#7:17]-2-[#6:9](-[#6:10]-[#6:11]2:[#6:12]:[#6:13]:[#6:14]:[#6:15]:[#6:16]:2)-[#6:7](=[#8:8])-[#7:6]-1)-[#6:4]
  evidence: Inference from genomic data and chemical structure, In vitro assay; doi:10.1038/s41467-020-18713-0

References: doi:10.1038/s41467-020-18713-0